Regulon: UraR regulon
Organism: Burkholderia vietnamiensis G4
Source: RegPrecise 3
Regulator type: Transcription factor
Size: 7 genes in 1 operons
Method: comparative genomics reconstruction; positions are relative to the first gene's start codon
Biological process: Pyrimidine utilization
Effector: Uracil
Regulator family: GntR/Others
Regulator locus tag: Bcep1808_1891
Regulog: UraR - Burkholderia

Regulated operons:
Operon uraR-pbuT-hyuE-COG0726-uraO-allC-allA
  Sites: TTTGTCGACAAA at -190 (score 5.2); ATTGTTGACAAT at -47 (score 5.2)
  uraR (Bcep1808_1891): Predicted transcriptional regulator for pyrimidine utilization, GntR family
  pbuT (Bcep1808_1890): Xanthine/uracil permease
  hyuE (Bcep1808_1889): Hydantoin racemase (EC 5.1.99.-)
  COG0726 (Bcep1808_1888): putative polysaccharide deacetylase family protein
  uraO (Bcep1808_1887): Urate oxidase (EC 1.7.3.3)
  allC (Bcep1808_1886): Allantoicase (EC 3.5.3.4)
  allA (Bcep1808_1885): Ureidoglycolate hydrolase (EC 3.5.3.19)
